hsa-miR-202-5p
Homo sapiens, miRTarBase

Content: experimentally tested microRNA to target interactions; genes are those of the organism named

Repressed targets with strong evidence (5):
- TGFBR1 (transforming growth factor beta receptor 1): Luciferase reporter assay, Western blot (site TTCTAATTACATAGGAATTT); PMID 28373289
- TGFBR2 (transforming growth factor beta receptor 2): Luciferase reporter assay, Western blot; PMID 28373289
- TNFSF13B (TNF superfamily member 13b): ELISA, Immunoblot, Luciferase reporter assay, qRT-PCR, Western blot; PMID 25971527
- TRIM25 (tripartite motif containing 25): Luciferase reporter assay, Immunoprecipitaion (IP), qRT-PCR (site GAGGATAATGGGACCTTTACAG); PMID 32120903
- USP15 (ubiquitin specific peptidase 15): Luciferase reporter assay, Western blotting, Immunofluorescence, ChIP-seq, qRT-PCR, In situ hybridization (site ttacaagctaaatatatataggaaat); PMID 31952546

Weak evidence from HITS-CLIP, PMID 19536157 (9):
- USP3 (ubiquitin specific peptidase 3)
- ROBO4 (roundabout guidance receptor 4)
- RD3 (RD3 regulator of GUCY2D)
- COQ7 (coenzyme Q7, hydroxylase)
- SMIM14 (small integral membrane protein 14)
- TRABD2A (TraB domain containing 2A)
- HOPX (HOP homeobox)
- SRPX2 (sushi repeat containing protein X-linked 2)
- ZWILCH (zwilch kinetochore protein)

Weak evidence from HITS-CLIP, PMID 21572407 (3):
PCGF2, TRPV2, ACTR5

Weak evidence from HITS-CLIP, PMID 23313552 (2):
- ATP11A (ATPase phospholipid transporting 11A)
- ZNF578 (zinc finger protein 578)

Weak evidence from HITS-CLIP, PMID 23824327 (33):
- ESRP1 (epithelial splicing regulatory protein 1)
- TBCK (TBC1 domain containing kinase)
- TRPS1 (transcriptional repressor GATA binding 1)
- IBA57 (iron-sulfur cluster assembly factor IBA57)
- PLEKHG7 (pleckstrin homology and RhoGEF domain containing G7)
- RUNX1T1 (RUNX1 partner transcriptional co-repressor 1)
- OPRM1 (opioid receptor mu 1)
- EIF2AK2 (eukaryotic translation initiation factor 2 alpha kinase 2)
- TENT4B (terminal nucleotidyltransferase 4B)
- TBC1D13 (TBC1 domain family member 13)
- TMEM236 (transmembrane protein 236)
- APOL6 (apolipoprotein L6)
- C1orf210 (chromosome 1 open reading frame 210)
- CDC42BPG (CDC42 binding protein kinase gamma)
- MARCHF1 (membrane associated ring-CH-type finger 1)
- MTF1 (metal regulatory transcription factor 1)
- LONRF2 (LON peptidase N-terminal domain and ring finger 2)
- VASH2 (vasohibin 2)
- ZNF652 (zinc finger protein 652)
- FPR1 (formyl peptide receptor 1)
- PANK3 (pantothenate kinase 3)
- JPH3 (junctophilin 3)
- KIF1C (kinesin family member 1C)
- ZNF326 (zinc finger protein 326)
- RICTOR (RPTOR independent companion of MTOR complex 2)
- TMEM248 (transmembrane protein 248)
- ITPRIPL1 (ITPRIP like 1)
- ALDOC (aldolase, fructose-bisphosphate C)
- CASP1 (caspase 1)
- KPNA6 (karyopherin subunit alpha 6)
- GDF7 (growth differentiation factor 7)
- PKN2 (protein kinase N2)
- CNN3 (calponin 3)

Weak evidence from HITS-CLIP, PMID 27418678 (2):
- SCYL3 (SCY1 like pseudokinase 3)
- NFATC3 (nuclear factor of activated T cells 3)

Weak evidence from HITS-CLIP, PMID 28735896 (1):
- IFIT3 (interferon induced protein with tetratricopeptide repeats 3)

Weak evidence from PAR-CLIP, HITS-CLIP, PMID 21572407 (1):
DDX3X

Weak evidence from PAR-CLIP, PMID 20371350 (4):
ZNF468, COMMD2, ZFP30, ZNF107

Weak evidence from PAR-CLIP, PMID 21572407 (4):
CDKN2AIP, MARCHF6, PURB, SLC29A1

Weak evidence from PAR-CLIP, PMID 22012620 (6):
DDX6, GAS7, PHF5A, PIGN, TRUB1, ZDHHC15

Weak evidence from PAR-CLIP, PMID 22100165 (1):
RNF41

Weak evidence from PAR-CLIP, PMID 23446348 (5):
- COPS8 (COP9 signalosome subunit 8)
- SMC1A (structural maintenance of chromosomes 1A)
- SNX16 (sorting nexin 16)
- ZCCHC2 (zinc finger CCHC-type containing 2)
- ZNF622 (zinc finger protein 622)

Weak evidence from PAR-CLIP, PMID 23592263 (5):
- L2HGDH (L-2-hydroxyglutarate dehydrogenase)
- FAM13C (family with sequence similarity 13 member C)
- SESN3 (sestrin 3)
- COIL (coilin)
- REL (REL proto-oncogene, NF-kB subunit)

Weak evidence from PAR-CLIP, PMID 23708386 (1):
FXR1

Weak evidence from PAR-CLIP, PMID 24398324 (2):
MBD2, SDR42E1

Weak evidence from PAR-CLIP, PMID 26701625 (2):
RNMT, PHLDB2

Weak evidence from PAR-CLIP, PMID 27292025 (3):
G6PC3, PRRC2C, LNPK
